Reaction: 3 reduced [NADPH--hemoprotein reductase] (MNXM1090405) + androst-4-ene-3,17-dione (MNXM730402) + 3 O2 (MNXM735438) = 3 oxidized [NADPH--hemoprotein reductase] (MNXM1090406) + formate (MNXM39) + estrone (MNXM734122) + 4 H2O (WATER)
Not balanced or not checked.
Compounds:
- reduced [NADPH--hemoprotein reductase] (MNXM1090405; rheaG:11964)
- androst-4-ene-3,17-dione (MNXM730402; chebi:16422), C19H26O2, charge 0, SMILES C[C@]12CCC(=O)C=C1CC[C@@H]1[C@@H]2CC[C@]2(C)C(=O)CC[C@@H]12
- O2 (MNXM735438; chebi:15379), O2, charge 0, SMILES O=O
- oxidized [NADPH--hemoprotein reductase] (MNXM1090406; rheaG:11965)
- formate (MNXM39; chebi:15740), CHO2, charge -1, SMILES [H]C(=O)[O-]
- estrone (MNXM734122; chebi:17263), C18H22O2, charge 0, SMILES C[C@]12CC[C@@H]3C4=C(C=C(O)C=C4)CC[C@H]3[C@@H]1CCC2=O
- H2O (WATER; mnx:WATER), H2O, charge 0, SMILES [H]O[H]

The same reaction in each source database:
- Rhea: androst-4-ene-3,17-dione + 3 reduced [NADPH--hemoprotein reductase] + 3 O2 = estrone + formate + 3 oxidized [NADPH--hemoprotein reductase] + 4 H2O + 4 H(+)

Names: aromatase
EC numbers: 1.14.14.14 (aromatase)
Source identifiers: Rhea 38195
MetaNetX MNXR167426
